Nfatc4 (nuclear factor of activated T cells, cytoplasmic, calcineurin dependent 4)
Mus musculus, PhosphoSitePlus regulatory sites

Protein type: DNA-binding; Transcription factor
UniProt: Q8K120

Modified sites with a known effect (3):
- S168 phosphorylation: QGGGAFFsPSPGSSS | function: intracellular localization; activity, inhibited | process: transcription, altered | PMID 18347059; 18691762; 27307045
- S170 phosphorylation: GGAFFSPsPGSSSLS | function: intracellular localization; activity, inhibited | process: transcription, altered | PMID 18347059; 18691762; 27307045
- S676 phosphorylation: SNGRRKRsPTQSFKF | domain RHD_dimer | function: activity, induced; intracellular localization | process: transcription, altered | PMID 18086672
